MNXR169878: reaction in the MetaNetX namespace

Reaction: reduced [NADPH--hemoprotein reductase] + (9Z,12Z)-octadecadienoate + O2 = oxidized [NADPH--hemoprotein reductase] + (9R)-hydroxy-(10E,12Z)-octadecadienoate + H2O
Not balanced or not checked.
Compounds:
- reduced [NADPH--hemoprotein reductase] (MNXM1090405; rheaG:11964)
- (9Z,12Z)-octadecadienoate (MNXM1108069; chebi:30245), C18H31O2, charge -1, SMILES CCCCC/C=C\C/C=C\CCCCCCCC(=O)[O-]
- O2 (MNXM735438; chebi:15379), O2, charge 0, SMILES O=O
- oxidized [NADPH--hemoprotein reductase] (MNXM1090406; rheaG:11965)
- (9R)-hydroxy-(10E,12Z)-octadecadienoate (MNXM39481; chebi:77895), C18H31O3, charge -1, SMILES CCCCC/C=C\C=C\[C@H](O)CCCCCCCC(=O)[O-]
- H2O (WATER; mnx:WATER), H2O, charge 0, SMILES [H]O[H]

The same reaction in each source database:
- Rhea 52504: (9Z,12Z)-octadecadienoate + reduced [NADPH--hemoprotein reductase] + O2 = (9R)-hydroxy-(10E,12Z)-octadecadienoate + oxidized [NADPH--hemoprotein reductase] + H2O + H(+)
